Ortholog: 4,4'-dithiodibutanoate disulfide reductase
KEGG ortholog K22347
Symbol: nox
EC: 1.8.1.20

[Functional classification]
KEGG Orthology (KO) > Not Included in Pathway or Brite > Unclassified: metabolism > Enzymes with EC numbers
Enzymes > 1. Oxidoreductases > 1.8  Acting on a sulfur group of donors > 1.8.1  With NAD+ or NADP+ as acceptor > 1.8.1.20  4,4'-dithiodibutanoate disulfide reductase

[Cross-references]
COG: COG1902

[References]
Khairy H et al. Biodegradation of the organic disulfide 4,4'-dithiodibutyric acid by Rhodococcus spp. Appl Environ Microbiol 81:8294-306 (2015) doi:10.1128/AEM.02059-15
Khairy H et al. The NADH:flavin oxidoreductase Nox from Rhodococcus erythropolis MI2 is the key enzyme of 4,4'-dithiodibutyric acid degradation. Lett Appl Microbiol 63:434-441 (2016) doi:10.1111/lam.12662
